MNXR181779: aldehyde dehydrogenase [NAD(P)+]

Reaction: (9Z,11E,13E)-octadeca-9,11,13-trienoic acid (MNXM15909) + NADPH (MNXM738702) = NADP(+) (MNXM5) + cis-9-octadecenal (MNXM737572) + H2O (WATER)
Not balanced or not checked.
EC numbers: 1.2.1.5 (aldehyde dehydrogenase [NAD(P)(+)])

The same reaction in each source database:
- ModelSEED rxn36462 (aldehyde dehydrogenase [NAD(P)+]; ALDEHYDE-DEHYDROGENASE-NADORNOP+-RXN.c.metaexp.CPD-12667_CPD-8231_NADP_NADPH; ALDH; aldehyde:NAD(P)+ oxidoreductase): H2O + NADP + 9-octadecenal = NADPH + 6 H+ + alpha-Eleostearic acid
